chondroitin biosynthesis (MetaCyc pathway; reactions matched in BKMS-react)

- glucuronylgalactosylproteoglycan 4-beta-N-acetylgalactosaminyltransferase (EC 2.4.1.174) [Homo sapiens CSGALNACT1, CSGALNACT2; Mus musculus Csgalnact1, Csgalnact2]: UDP-N-acetyl-alpha-D-galactosamine + 3-O-[beta-D-GlcA-(1rarr3)-beta-D-Gal-(1rarr3)-beta-D-Gal-(1rarr4)-beta-D-Xyl]-[core protein] = 3-O-[beta-D-GalNAc-(1rarr4)-beta-D-GlcA-(1rarr3)-beta-D-Gal-(1rarr3)-beta-D-Gal-(1rarr4)-beta-D-Xyl]-L-seryl-[protein] + H+ + UDP
   note: natural substrates, protein
   ids: MetaCyc 2.4.1.174-RXN
- glucuronosyl-N-acetylgalactosaminyl-proteoglycan 4-beta-N-acetylgalactosaminyltransferase (EC 2.4.1.175) [Homo sapiens CHSY1, CHSY3; Mus musculus Chsy1, Chsy3]: UDP-N-acetyl-alpha-D-galactosamine + 3-O-[beta-D-GlcA-(1rarr3)-beta-D-GalNAc-(1rarr4)-beta-D-GlcA-(1rarr3)-beta-D-Gal-(1rarr3)-beta-D-Gal-(1rarr4)-beta-D-Xyl]-L-seryl-[protein] = 3-O-[beta-D-GalNAc-(1rarr4)-beta-D-GlcA-(1rarr3)-beta-D-GalNAc-(1rarr4)-beta-D-GlcA-(1rarr3)-beta-D-Gal-(1rarr3)-beta-D-Gal-(1rarr4)-beta-D-Xyl]-L-seryl-[protein] + H+ + UDP
   note: natural substrates, protein
   ids: MetaCyc RXN-16325
- N-acetylgalactosaminyl-proteoglycan 3-beta-glucuronosyltransferase (EC 2.4.1.226) [Homo sapiens CHSY1, CHSY3; Mus musculus Chsy1, Chsy3]: UDP-alpha-D-glucuronate + 3-O-[beta-D-GalNAc-(1rarr4)-beta-D-GlcA-(1rarr3)-beta-D-Gal-(1rarr3)-beta-D-Gal-(1rarr4)-beta-D-Xyl]-L-seryl-[protein] = 3-O-[beta-D-GlcA-(1rarr3)-beta-D-GalNAc-(1rarr4)-beta-D-GlcA-(1rarr3)-beta-D-Gal-(1rarr3)-beta-D-Gal-(1rarr4)-beta-D-Xyl]-L-seryl-[protein] + UDP + H+
   note: natural substrates, protein
   ids: MetaCyc RXN-16324
Gene names in square brackets are Swiss-Prot proteins with that EC number.